MNXR105753: Y+LAT2 Utilized transport

Reaction: L-leucine (MNXM1106761) [side 1] + L-proline (MNXM114) [side 2] + Na(+) (MNXM27) [side 2] = L-leucine (MNXM1106761) [side 2] + L-proline (MNXM114) [side 1] + Na(+) (MNXM27) [side 1]
Mass and charge balanced. Transport between compartments.
Compounds:
- L-leucine (MNXM1106761; chebi:57427), C6H13NO2, charge 0, SMILES CC(C)C[C@H]([NH3+])C(=O)[O-]
- L-proline (MNXM114; chebi:60039), C5H9NO2, charge 0, SMILES O=C([O-])[C@@H]1CCC[NH2+]1
- Na(+) (MNXM27; chebi:29101), Na, charge 1, SMILES [Na+]

The same reaction in each source database:
- BiGG r1831 (Y+LAT2 Utilized transport): Sodium [cytosol] + L-Proline [cytosol] + L-Leucine [extracellular] = L-Leucine [cytosol] + Sodium [extracellular] + L-Proline [extracellular]
- VMH r1831: Sodium [extracellular] + L-leucine [cytosol] + L-proline [extracellular] => Sodium [cytosol] + L-leucine [extracellular] + L-proline [cytosol]
